Relations of Homo sapiens 3-hydroxypyruvate in HumanCyc, through Pathway Commons
The pairs below are inferred automatically from reactions and complexes. Any citations are for those, not for the pair itself.

3-hydroxypyruvate is produced from D-glycerate; L-serine zwitterion; pyruvate [PMID 6469715, 9783918, 10347152, 10960483].
3-hydroxypyruvate is used to produce 2-hydroxy-3-oxopropanoate.